ERK cascade ( FGF signaling pathway )

Organism: Homo sapiens
Source: INOH (Pathway Commons 12) MI0023670

Evidence (PubMed): 11399424

Steps in order:

1. Phosphorylation reaction
Inputs: MEK1/2(MKK1/2)
Outputs: MEK1/2(MKK1/2)_p {phosphorylated}
Compartment: cytosol
Enzyme or catalyst: Raf_act
Where:
  MEK1/2(MKK1/2): family of Homo sapiens MAP2K2, MAP2K1; Caenorhabditis elegans mek-2; Drosophila melanogaster Dsor1
  MEK1/2(MKK1/2)_p: family of Homo sapiens MAP2K2, MAP2K1; Caenorhabditis elegans mek-2; Drosophila melanogaster Dsor1
  Raf_act: family of Homo sapiens RAF1, BRAF, ARAF; Caenorhabditis elegans lin-45; Drosophila melanogaster Raf
Evidence (PubMed): 15689573
Followed by: step 2

2. Phosphorylation reaction
Inputs: ERK1/2
Outputs: ERK1/2_p {phosphorylated}
Compartment: cytosol
Enzyme or catalyst: MEK1/2(MKK1/2)_p {phosphorylated}
Where:
  ERK1/2: family of Homo sapiens MAPK3, MAPK1; Caenorhabditis elegans mpk-1; Drosophila melanogaster rl
  ERK1/2_p: family of Homo sapiens MAPK3, MAPK1; Caenorhabditis elegans mpk-1; Drosophila melanogaster rl
Evidence (PubMed): 15689573
Followed by: step 3

3. Translocation
Inputs: ERK1/2_p {phosphorylated} [cytosol]
Outputs: ERK1/2_p {phosphorylated} [nucleus]
Evidence (PubMed): 15689573
Followed by: step 4

4. Phosphorylation reaction
Inputs: ELK-1
Outputs: ELK-1_p {phosphorylated}
Compartment: nucleus
Enzyme or catalyst: ERK1/2_p {phosphorylated}
Where:
  ELK-1: any of ELK1
  ELK-1_p: any of ELK1

Participating genes (8): ARAF, BRAF, ELK1, MAP2K1, MAP2K2, MAPK1, MAPK3, RAF1
Caenorhabditis elegans genes: lin-45, mek-2, mpk-1
Drosophila melanogaster genes: Dsor1, Raf, rl